Caption: Ab initiates a disease process that might progress to a stage of cognitive impairment, but tau mediates cognitive dysfunction. In this hypothetical scheme, Aβ*56 (see Section 4.1) and perhaps other Aβ oligomers, cause synaptic dysfunction that manifests as subtle cognitive deficits in APP transgenic mice and in people in the asymptomatic phase of AD. Toxic Aβ oligomers surrounding plaques locally damage neurons, but their effects on cognition are unknown (see Section 4.2). Abnormal tau processing triggered by pathological forms of Aβ in AD, and by mutations in tau transgenic mice, cause loss of synapses and neurons and cognitive deficits severe enough to warrant a diagnosis of Mild Cognitive Impairment (MCI) or AD. The effects of NFTs, rather than soluble pathological forms of tau, are unknown (see Section 4.4). It is also not known whether the same effector molecules/mechanisms responsible for Aβ-induced synaptic and cognitive dysfunction trigger tau abnormalities or whether a separate pathway is involved.
Paper: Probing the biology of Alzheimer’s disease in mice. Karen H. Ashe, et al. Neuron. ;66(5):631-645. PMC2956420, F4
Pathway figure: Ab initiates a disease process that might progress to a stage of cognitive impairment, but tau mediates cognitive dysfunction
